Curated chemical-gene interactions, Comparative Toxicogenomics Database
Organism: Homo sapiens

The compound results in increased expression of mRNA:
- CGB3, CYP19A1 (PMID 15941851)
- HSD17B1 (PMID 16513093)

The compound results in increased secretion of protein:
- CGB3 (PMID 15941851)

The compound results in increased activity of protein:
- HSD17B1 (PMID 16513093)

Compound: cyhexatin (MeSH C001765)
